30S ribosomal protein S7 (rpsG, PA4267)

Organism: Pseudomonas aeruginosa PAO1
Location: Cytoplasmic
General function: cellular protein metabolic process, translation
Specific function: structural constituent of ribosome, RNA binding

Gene Ontology:
Function: structural constituent of ribosome; RNA binding
Process: cellular protein metabolic process; translation